Cytidine Diphosphate Diglycerides
Canis lupus familiaris, Comparative Toxicogenomics Database, MeSH D003567

Interactions in context:
- CDIPT protein results in increased metabolism of Cytidine Diphosphate Diglycerides (PMID 2579070)
- Inositol promotes the reaction [CDIPT protein results in increased metabolism of Cytidine Diphosphate Diglycerides] (PMID 2579070)
- [Inositol promotes the reaction [CDIPT protein results in increased metabolism of Cytidine Diphosphate Diglycerides]] which results in increased abundance of Cytidine Monophosphate (PMID 2579070)
